a monoglucosylcaldarchaetidylinositol (cpd43579) in ModelSEED biochemistry

formula C18H32O19PR2, charge -1; SMILES O=P([O-])(OC[C@@H]1CO*O[C@H](CO[C@@H]2O[C@H](CO)[C@@H](O)[C@H](O)[C@H]2O)CO*O1)O[C@@H]1[C@H](O)[C@H](O)[C@@H](O)[C@H](O)[C@H]1O

Synonyms: MGCI

MetaCyc Monoglucosyl-Caldarchaetidylinositols

Formed in:
- UDP-glucose + a caldarchaetidylinositol <=> UDP + H+ + a monoglucosylcaldarchaetidylinositol (rxn58997)
Consumed in:
- UDP-glucose + a monoglucosylcaldarchaetidylinositol <=> UDP + H+ + a diglucosylcaldarchaetidylinositol (rxn59942)